# Ubiquitin carboxyl-terminal hydrolase 20 (gene USP20, UniProt Q9Y2K6, HMDBP11586, locus 9q34.11); also called Deubiquitinating enzyme 20, Ubiquitin thiolesterase 20, Ubiquitin-specific-processing protease 20, VHL-interacting deubiquitinating enzyme 2, hVDU2

Organism: Homo sapiens
Type: enzyme
EC: 3.4.19.12
Location: Cytoplasm; perinuclear region
General function: Involved in ubiquitin thiolesterase activity
Specific function: Deubiquitinating enzyme involved in beta-2 adrenergic receptor (ADRB2) recycling. Acts as a regulator of G-protein coupled receptor (GPCR) signaling by mediating the deubiquitination beta-2 adrenergic receptor (ADRB2). Plays a central role in ADRB2 recycling and resensitization after prolonged agonist stimulation by constitutively binding ADRB2, mediating deubiquitination of ADRB2 and inhibiting lysosomal trafficking of ADRB2. Upon dissociation, it is probably transferred to the translocated beta-arrestins, possibly leading to beta-arrestins deubiquitination and disengagement from ADRB2. This suggests the existence of a dynamic exchange between the ADRB2 and beta-arrestins. Deubiquitinates DIO2, thereby regulating thyroid hormone regulation. Deubiquitinates HIF1A, leading to stabilize HIF1A and enhance HIF1A-mediated activity. Mediates deubiquitination of both 'Lys-48'- and 'Lys-63'-linked polyubiquitin chains
Domains: UCH (PF00443), zf-UBP (PF02148), DUF1055 (PF06337)

## Associated metabolites
Water

## Gene Ontology
Function: zinc ion binding; ubiquitin thiolesterase activity; thiolester hydrolase activity; transition metal ion binding; ion binding; hydrolase activity; catalytic activity; binding; hydrolase activity, acting on ester bonds; metal ion binding; cation binding
Process: modification-dependent macromolecule catabolic process; modification-dependent protein catabolic process; ubiquitin-dependent protein catabolic process; cellular macromolecule catabolic process; macromolecule catabolic process; catabolic process; metabolic process

## References
PMID 15489334, PMID 18669648, PMID 19690332, PMID 18691976, PMID 17081983, PMID 15164053, PMID 10231032, PMID 10369878, PMID 12865408, PMID 19424180, PMID 15776016, PMID 12056827